Neural Regulation of Lacrimal Gland Secretory Processes: Relevance in Dry Eye Diseases
Neural Regulation of Lacrimal Gland Secretory Processes: Relevance in Dry Eye Diseases. Darlene A. Dartt. Prog Retin Eye Res. ;28(3):155-177. PMC3652637, Figure 11

Norepinephrine is released from sympathetic nerves to bind to the α1D-adrenergic receptors (α1D-ARs) that activates protein kinase C (PKC)ε and endothelial nitric oxide synthase (eNOS) to stimulate lacrimal gland protein secretion. α1D-ARs also activate PKCα and –δ to attenuate protein secretion. In addition, matrix metalloproteinases (MMP) are activated by these recptors to transactivate the EGF receptor activating the Ras signaling cascade that also attenuates protein secretion. Gαq- guanine nucleotide-binding protein; NO – nitric oxide; GC – guanylate cyclase; Raf – mitogen activated protein kinase kinase kinase; MEK - mitogen activated protein kinase kinase; MAPK - mitogen activated protein kinase.

Text mining of the figure suggests these Homo sapiens genes: EGF, GRB2, GC
